MNXR117449: reaction in the MetaNetX namespace

Reaction: all-trans-4,4'-diapolycopene-4,4'-dioate (MNXM10140) = 4,4'-diapolycopenedioate glycosyl diester (MNXM728897)
Not balanced or not checked.
Compounds:
- all-trans-4,4'-diapolycopene-4,4'-dioate (MNXM10140; chebi:79063), C30H34O4, charge -2, SMILES CC(/C=C/C=C(C)/C=C/C=C(\C)C(=O)[O-])=C\C=C\C=C(C)\C=C\C=C(C)\C=C\C=C(/C)C(=O)[O-]
- 4,4'-diapolycopenedioate glycosyl diester (MNXM728897; metacycM:CPD-13152), C30H34O4*2, charge 0, SMILES [*]OC(=O)/C(C)=C/C=C/C(C)=C/C=C/C(C)=C/C=C/C=C(C)/C=C/C=C(C)/C=C/C=C(\C)C(=O)O[*]

The same reaction in each source database:
- MetaCyc RXN-12260: 4,4'-diapolycopenedioate => 4,4'-diapolycopenedioate glycosyl diester
